Organism: Homo sapiens

Ligands in cell-cell communication lists:
PIK3R1 (Phosphatidylinositol 3-kinase regulatory subunit alpha): listed by Cellinker (via LIANA)

Receptor: CBL
Protein name: E3 ubiquitin-protein ligase CBL